Data on one enzyme class from the literature (BRENDA) (part 5 of 17)
Reaction: alditol + NAD(P)+ = aldose + NAD(P)H + H+
IC50 in Homo sapiens: 0.00006 mM for zopolrestat (competitive, IC50: 0.00006 mM, recombinant enzyme) [Balendiran 2005]; 0.00056 mM for fenofibrate (competitive, IC50: 0.00056 mM, recombinant enzyme) [Balendiran 2005]; 0.00086 mM for ciprofibrate (competitive, IC50: 0.00086 mM, recombinant enzyme) [Balendiran 2005]; 0.0012 mM for Clofibric acid (noncompetitive, IC50: 0.0012 mM, recombinant enzyme) [Balendiran 2005]; 0.0021 mM for sorbinil (competitive, IC50: 0.0021 mM, recombinant enzyme) [Balendiran 2005]; 0.003 mM for bezafibrate (noncompetitive, IC50: 0.003 mM, recombinant enzyme) [Balendiran 2005]; 0.0065 mM for gemfibrozil (noncompetitive, IC50: 0.0065 mM, recombinant enzyme) [Balendiran 2005]; 0.0185 mM for 2-(4-hydroxy-3-methoxyphenyl)ethanoic acid (derived from ginger rhizom, Zingiber officinale, IC50: 0.0185 mM, suppresses nt only sorbitol accumulation in human erythrocytes) [Kato 2006]; 0.0192 mM for 2-(4-hydroxy-3-methoxyphenyl)ethanol (derived from ginger rhizom, Zingiber officinale, IC50: 0.0192 mM, suppresses sorbitol accumulation in human erythrocytes) [Kato 2006]; 0.0244 mM for 4-hydroxy-3-methoxyphenyl methanol (IC50: 0.0244 mM) [Kato 2006]; 0.0244 mM for (4-hydroxy-3-methoxyphenyl)acetonitrile (IC50: 0.0244 mM) [Kato 2006]; 0.027 mM for quercetin (IC50: 0.027 mM) [Kato 2006]; 0.0303 mM for 2-(3,4-dimethoxyphenyl)-ethanoic acid (IC50: 0.0303 mM) [Kato 2006]; 0.0634 mM for (4-hydroxy-3-methoxyphenyl)methamine (IC50: 0.0634 mM) [Kato 2006]; 0.197 mM for 4-(4-hydroxy-3-methoxyphenyl)-2-butanone (IC50: 0.197 mM) [Kato 2006]; 0.273 mM for 4-hydroxy-3-methoxyphenol (IC50: 0.273 mM) [Kato 2006]; 0.283 mM for 3-(4-hydroxy-3-methoxyphenyl)propanol (IC50: 0.283 mM) [Kato 2006]; 0.642 mM for 4-(4-hydroxy-3-methoxyphenyl)butanol (IC50: 0.642 mM) [Kato 2006]; 0.0006 mM for lukianol B (IC50: 0.0006 mM) [Manzanaro 2006]; 0.0008 mM for (5Z)-3-chloro-5-[(3,5-dibromo-4-hydroxyphenyl)methylidene]-4-(4-hydroxyphenyl)furan-2(5H)-one (isolated from ascidians Ritterella rubra and Synoicum blochmanni, IC50: 0.0008 mM) [Manzanaro 2006]; 0.0036 mM for sorbinil (orally active inhibitor, IC50: 0.0036 mM) [Manzanaro 2006]; 0.013 mM for (5Z)-4-(3-bromo-4-hydroxyphenyl)-3-chloro-5-[(3,5-dibromo-4-hydroxyphenyl)methylidene]furan-2(5H)-one (isolated from ascidians Ritterella rubra and Synoicum blochmanni, IC50: 0.013 mM) [Manzanaro 2006]; 0.017 mM for (5Z)-4-(3-bromo-4-hydroxyphenyl)-5-[(3-bromo-4-hydroxyphenyl)methylidene]-3-chlorofuran-2(5H)-one (isolated from ascidians Ritterella rubra and Synoicum blochmanni, IC50: 0.017 mM) [Manzanaro 2006]
IC50 in Homo sapiens: 0.019 mM for (5Z)-3-chloro-4-(3,5-dibromo-4-hydroxyphenyl)-5-[(3,5-dibromo-4-hydroxyphenyl)methylidene]furan-2(5H)-one (isolated from ascidians Ritterella rubra and Synoicum blochmanni, IC50: 0.019 mM) [Manzanaro 2006]; 0.0194 mM for [6-hydroxy-3-(4-hydroxyphenoxy)pyrazin-2-yl](4-hydroxyphenyl)methanone (isolated from red ascidian Botryllus leachi, pyrazine derivative, IC50: 0.0194 mM) [Manzanaro 2006]; 0.02 mM for (5Z)-4-(3,5-dibromo-4-hydroxyphenyl)-5-[(3,5-dibromo-4-hydroxyphenyl)methylidene]furan-2(5H)-one (isolated from ascidians Ritterella rubra and Synoicum blochmanni, IC50: 0.020 mM) [Manzanaro 2006]; 0.0214 mM for (4-hydroxyphenyl)[4-(4-hydroxyphenyl)-1H-imidazol-2-yl]methanone (isolated from red ascidian Botryllus leachi, imidazole derivative, IC50: 0.0214 mM) [Manzanaro 2006]; 0.0414 mM for (4-hydroxyphenyl)(6-hydroxypyrazin-2-yl)methanone (isolated from red ascidian Botryllus leachi, pyrazine derivative, IC50: 0.0414 mM) [Manzanaro 2006]; 0.046 mM for (5Z)-5-[(3-bromo-4-hydroxyphenyl)methylidene]-3-chloro-4-(4-hydroxyphenyl)furan-2(5H)-one (isolated from ascidians Ritterella rubra and Synoicum blochmanni, IC50: 0.046 mM) [Manzanaro 2006]; 0.048 mM for (5Z)-4-(3-bromo-4-hydroxyphenyl)-5-[(3,5-dibromo-4-hydroxyphenyl)methylidene]furan-2(5H)-one (isolated from ascidians Ritterella rubra and Synoicum blochmanni, IC50: 0.048 mM) [Manzanaro 2006]; 0.057 mM for (5Z)-5-[(3,5-dibromo-4-hydroxyphenyl)methylidene]-4-(4-hydroxyphenyl)furan-2(5H)-one (isolated from ascidians Ritterella rubra and Synoicum blochmanni, IC50: 0.057 mM) [Manzanaro 2006]; 0.000027 mM for 5beta-cholanic acid-3beta-ol (in 0.1 M potassium phosphate, pH 7.4, at 25°C) [Endo 2009a]; 0.000052 mM for 5beta-cholanic acid (in 0.1 M potassium phosphate, pH 7.4, at 25°C) [Endo 2009a]; 0.000064 mM for 5alpha-cholanic acid-3beta-ol (in 0.1 M potassium phosphate, pH 7.4, at 25°C) [Endo 2009a]; 0.00011 mM for 5beta-cholanic acid-3-one (in 0.1 M potassium phosphate, pH 7.4, at 25°C) [Endo 2009a]; 0.00012 mM for 5beta-cholanic acid-3alpha-ol (in 0.1 M potassium phosphate, pH 7.4, at 25°C) [Endo 2009a]; 0.00021 mM for 5beta-cholanic acid-3alpha,12alpha-diol (in 0.1 M potassium phosphate, pH 7.4, at 25°C) [Endo 2009a]; 0.00023 mM for 5-cholenic acid-3beta-ol (in 0.1 M potassium phosphate, pH 7.4, at 25°C) [Endo 2009a]; 0.00026 mM for 5beta-cholanic acid-3alpha,6alpha-diol (in 0.1 M potassium phosphate, pH 7.4, at 25°C) [Endo 2009a]; 0.00032 mM for 5alpha-Androstan-3beta-ol-17-one (in 0.1 M potassium phosphate, pH 7.4, at 25°C) [Endo 2009a]
IC50 in Homo sapiens: 0.00033 mM for 5beta-androstan-3beta-ol-17-one (in 0.1 M potassium phosphate, pH 7.4, at 25°C) [Endo 2009a]; 0.00037 mM for 5alpha-pregnane-21-ol-3,20-dione (in 0.1 M potassium phosphate, pH 7.4, at 25°C) [Endo 2009a]; 0.00039 mM for 5alpha-androstane-3,17-dione (in 0.1 M potassium phosphate, pH 7.4, at 25°C) [Endo 2009a]; 0.00044 mM for 5alpha-pregnane-3,20-dione (in 0.1 M potassium phosphate, pH 7.4, at 25°C) [Endo 2009a]; 0.00044 mM for 5beta-Pregnan-3beta-ol-20-one (in 0.1 M potassium phosphate, pH 7.4, at 25°C) [Endo 2009a]; 0.0005 mM for 4-androstene-3,17-dione (in 0.1 M potassium phosphate, pH 7.4, at 25°C) [Endo 2009a]; 0.0005 mM for 5alpha-pregnan-3beta-ol-20-one (in 0.1 M potassium phosphate, pH 7.4, at 25°C) [Endo 2009a]; 0.00051 mM for 5alpha-androstan-17beta-ol-3-one (in 0.1 M potassium phosphate, pH 7.4, at 25°C) [Endo 2009a]; 0.00052 mM for 5alpha-Androstane-3beta,17beta-diol (in 0.1 M potassium phosphate, pH 7.4, at 25°C) [Endo 2009a]; 0.00055 mM for 5beta-Pregnan-3alpha-ol-20-one (in 0.1 M potassium phosphate, pH 7.4, at 25°C) [Endo 2009a]; 0.00071 mM for glycolithocholic acid (in 0.1 M potassium phosphate, pH 7.4, at 25°C) [Endo 2009a]; 0.00078 mM for 5beta-pregnane-3,20-dione (in 0.1 M potassium phosphate, pH 7.4, at 25°C) [Endo 2009a]; 0.00078 mM for 5beta-cholanic acid-3alpha,7beta-diol (in 0.1 M potassium phosphate, pH 7.4, at 25°C) [Endo 2009a]; 0.0011 mM for 5-androsten-3beta-ol-17-one (in 0.1 M potassium phosphate, pH 7.4, at 25°C) [Endo 2009a]; 0.0011 mM for 5beta-cholanic acid-3alpha,7alpha-diol (in 0.1 M potassium phosphate, pH 7.4, at 25°C) [Endo 2009a]; 0.0016 mM for estrone (in 0.1 M potassium phosphate, pH 7.4, at 25°C) [Endo 2009a]; 0.0016 mM for 5beta-androstane-3beta,17beta-diol (in 0.1 M potassium phosphate, pH 7.4, at 25°C) [Endo 2009a]; 0.0016 mM for 4-androsten-17beta-ol-3-one (in 0.1 M potassium phosphate, pH 7.4, at 25°C) [Endo 2009a]; 0.0021 mM for 5beta-androstane-3,17-dione (in 0.1 M potassium phosphate, pH 7.4, at 25°C) [Endo 2009a]; 0.0022 mM for 5beta-cholanic acid-3alpha,7alpha,12alpha-triol (in 0.1 M potassium phosphate, pH 7.4, at 25°C) [Endo 2009a]; 0.0022 mM for 4-pregnene-17alpha,21-diol-3,11,20-trione (in 0.1 M potassium phosphate, pH 7.4, at 25°C) [Endo 2009a]; 0.0025 mM for 4-pregenene-21-ol-3,20-dione (in 0.1 M potassium phosphate, pH 7.4, at 25°C) [Endo 2009a]; 0.0027 mM for 5alpha-Androstan-3alpha-ol-17-one (in 0.1 M potassium phosphate, pH 7.4, at 25°C) [Endo 2009a]; 0.003 mM for 17beta-estradiol (in 0.1 M potassium phosphate, pH 7.4, at 25°C) [Endo 2009a]
IC50 in Homo sapiens: 0.0033 mM for (17alpha)-17-hydroxyandrost-4-en-3-one (in 0.1 M potassium phosphate, pH 7.4, at 25°C) [Endo 2009a]; 0.0042 mM for 5beta-androstan-17beta-ol-3-one (in 0.1 M potassium phosphate, pH 7.4, at 25°C) [Endo 2009a]; 0.0046 mM for 5alpha-androstane-3alpha,17beta-diol (in 0.1 M potassium phosphate, pH 7.4, at 25°C) [Endo 2009a]; 0.0048 mM for 5beta-Androstan-3alpha-ol-17-one (in 0.1 M potassium phosphate, pH 7.4, at 25°C) [Endo 2009a]; 0.005 mM for 4-pregnene-11beta,21-diol-3,20-dione (in 0.1 M potassium phosphate, pH 7.4, at 25°C) [Endo 2009a]; 0.0057 mM for 5alpha-Androstan-17alpha-ol-3-one (in 0.1 M potassium phosphate, pH 7.4, at 25°C) [Endo 2009a]; 0.0071 mM for glycochenodeoxycholic acid (in 0.1 M potassium phosphate, pH 7.4, at 25°C) [Endo 2009a]; 0.012 mM for 17alpha-estradiol (in 0.1 M potassium phosphate, pH 7.4, at 25°C) [Endo 2009a]; 0.017 mM for 4-pregnene-11beta,17alpha,21-triol-3,20-dione (in 0.1 M potassium phosphate, pH 7.4, at 25°C) [Endo 2009a]; 0.018 mM for 5beta-cholanic acid methyl ester (in 0.1 M potassium phosphate, pH 7.4, at 25°C) [Endo 2009a]; 0.022 mM for 4-pregnene-18-al-11beta,21-diol-3,20-dione (in 0.1 M potassium phosphate, pH 7.4, at 25°C) [Endo 2009a]; 0.025 mM for estriol (in 0.1 M potassium phosphate, pH 7.4, at 25°C) [Endo 2009a]; 0.04 mM for 5beta-cholan-24-ol (in 0.1 M potassium phosphate, pH 7.4, at 25°C) [Endo 2009a]; 0.1542 mM for groenlandicine (in 100 mM sodium phosphate buffer (pH 6.2)) [Jung 2008a]; 0.1681 mM for epiberberine (in 100 mM sodium phosphate buffer (pH 6.2)) [Jung 2008a]; 0.1873 mM for coptisine (in 100 mM sodium phosphate buffer (pH 6.2)) [Jung 2008a]; 0.0007 mM for butein (in 0.1 M sodium phosphate buffer (pH 6.2)) [Lee 2008b]; 0.0013 mM for epalrestat (in 0.1 M sodium phosphate buffer (pH 6.2)) [Lee 2008b]; 0.0013 mM for sulfuretin (in 0.1 M sodium phosphate buffer (pH 6.2)) [Lee 2008b]; gallic acid IC50: 0.0973 mg/ml, p-coumaric acid IC50: 0.1623 mg/ml, syringic acid IC50: 0.1721 mg/ml, trans-cinnamic acid IC50: 0.0681 mg/ml, p-catechuic acid IC50: 0.0427 mg/ml, quercetin IC50: 0.02523 mg/ml (in 50 mM sodium potassium phosphate buffer (pH 6.0) containing 5 mM beta-mercaptoethanol, 0.7 M NADPH, 0.4 M Li2SO4, and 2.5 mM of DL-glyceraldehyde) [Chethan 2008]; 0.00141 mM for sorbinil (in 0.25 M potassium phosphate buffer pH 6.8, at 37°C) [Maccari 2008]; 0.00179 mM for (Z)-N-hydroxy-2-[5-(4-hydroxybenzylidene)-2,4-dioxothiazolidin-3-yl]acetamide (in 0.25 M potassium phosphate buffer pH 6.8, at 37°C) [Maccari 2008]
IC50 in Homo sapiens: 0.00367 mM for (Z)-N-hydroxy-2-[2,4-dioxo-5-(4-phenoxybenzylidene)-thiazolidin-3-yl]acetamide (in 0.25 M potassium phosphate buffer pH 6.8, at 37°C) [Maccari 2008]; 0.0042 mM for (Z)-N-hydroxy-2-(5-naphthalen-1-ylmethylene-2,4-dioxothiazolidin-3-yl)acetamide (in 0.25 M potassium phosphate buffer pH 6.8, at 37°C) [Maccari 2008]; 0.00652 mM for (Z)-2-[5-(4-methoxybenzylidene)-2,4-dioxothiazolidin-3-yl]acetamide (in 0.25 M potassium phosphate buffer pH 6.8, at 37°C) [Maccari 2008]; 0.00734 mM for (Z)-2-[5-(4-benzyloxybenzylidene)-2,4-dioxothiazolidin-3-yl]-N-hydroxyacetamide (in 0.25 M potassium phosphate buffer pH 6.8, at 37°C) [Maccari 2008]; 0.0127 mM for (Z)-N-hydroxy-2-[2,4-dioxo-5-(3-phenoxybenzylidene)-thiazolidin-3-yl]acetamide (in 0.25 M potassium phosphate buffer pH 6.8, at 37°C) [Maccari 2008]; 0.0203 mM for (Z)-2-(5-biphenyl-4-ylmethylene-2,4-dioxothiazolidin-3-yl)-N-hydroxyacetamide (in 0.25 M potassium phosphate buffer pH 6.8, at 37°C) [Maccari 2008]; 0.00026 mM for Tolrestat (ALR2 in 50 mM potassium phosphate (pH 6.2)) [Carbone 2009]; 0.00028 mM for minalrestat (ALR2 in 50 mM potassium phosphate (pH 6.2)) [Carbone 2009]; 0.00592 mM for quercetin (ALR2 in 50 mM potassium phosphate (pH 6.2)) [Carbone 2009]; 0.127 mM for 3,5-dichlorosalicylic acid (ALR2 in 50 mM potassium phosphate (pH 6.2)) [Carbone 2009]; 0.00017 mM for 3-(5-(3-nitrophenyl)thiophene-2-yl)propanoic acid (in sodium phosphate buffer (100 mM, pH 6.2)) [Eisenmann 2009]; 0.00026 mM for 3-(5-(3-nitrophenyl)furan-2-yl)propanoic acid (in sodium phosphate buffer (100 mM, pH 6.2)) [Eisenmann 2009]; 0.0019 mM for 3-(5-(3-(trifluormethyl)phenyl)thiophene-2-yl)propanoic acid (in sodium phosphate buffer (100 mM, pH 6.2)) [Eisenmann 2009]; 0.002 mM for 3-(5-(3-trifluormethyl)phenylfuran-2-yl)propanoic acid (in sodium phosphate buffer (100 mM, pH 6.2)) [Eisenmann 2009]; 0.003 mM for 3-(5-(3-acetylphenyl)furan-2-yl)propanoic acid (in sodium phosphate buffer (100 mM, pH 6.2)) [Eisenmann 2009]; 0.0031 mM for 4-(5-(3-methylphenyl)thiophene-2-yl)butanoic acid (in sodium phosphate buffer (100 mM, pH 6.2)) [Eisenmann 2009]; 0.004 mM for 3-(5-(3-methylsulfonyl)phenylfuran-2-yl)propanoic acid (in sodium phosphate buffer (100 mM, pH 6.2)) [Eisenmann 2009]; 0.0041 mM for 4-oxo-4-(5-(3-methylphenyl)thiophene-2-yl)butanoic acid (in sodium phosphate buffer (100 mM, pH 6.2)) [Eisenmann 2009]; 0.0049 mM for 3-(5-(3-methylphenyl)thiophene-2-yl)propanoic acid (in sodium phosphate buffer (100 mM, pH 6.2)) [Eisenmann 2009]
IC50 in Homo sapiens: 0.0053 mM for 3-(5-phenylthiophene-2-yl)propanoic acid (in sodium phosphate buffer (100 mM, pH 6.2)) [Eisenmann 2009]; 0.0054 mM for 3-(5-(3-methoxyphenyl)thiophene-2-yl)propanoic acid (in sodium phosphate buffer (100 mM, pH 6.2)) [Eisenmann 2009]; 0.0057 mM for 3-(5-(3-methylphenyl)furan-2-yl)propanoic acid (in sodium phosphate buffer (100 mM, pH 6.2)) [Eisenmann 2009]; 0.0064 mM for 4-(5-phenylthiophene-2-yl)butanoic acid (in sodium phosphate buffer (100 mM, pH 6.2)) [Eisenmann 2009]; 0.0065 mM for 4-oxo-4-(5-phenylthiophen-2-yl)butanoic acid (in sodium phosphate buffer (100 mM, pH 6.2)) [Eisenmann 2009]; 0.0068 mM for 3-(5-(3-methoxyphenyl)furan-2-yl)propanoic acid (in sodium phosphate buffer (100 mM, pH 6.2)) [Eisenmann 2009]; 0.014 mM for 3-(5-(3-(trifluormethyl)phenyl)thiophene-2-yl)propanoic acid (in sodium phosphate buffer (100 mM, pH 6.2)) [Eisenmann 2009]; 0.016 mM for 3-(5-phenylfuran-2-yl)propanoic acid (in sodium phosphate buffer (100 mM, pH 6.2)) [Eisenmann 2009]; 0.016 mM for 3-(5-(3-aminophenyl)furan-2-yl)propanoic acid (in sodium phosphate buffer (100 mM, pH 6.2)) [Eisenmann 2009]; 0.019 mM for (E)-3-(5-(3-nitrophenyl)furan-2-yl)acrylic acid (in sodium phosphate buffer (100 mM, pH 6.2)) [Eisenmann 2009]; 0.019 mM for 3-(5-pyridine-3-yl-furan-2-yl)propanoic acid (in sodium phosphate buffer (100 mM, pH 6.2)) [Eisenmann 2009]; 0.022 mM for 3-(2-phenylthiazole-4-yl)propanoic acid (in sodium phosphate buffer (100 mM, pH 6.2)) [Eisenmann 2009]; 0.031 mM for 3-(5-pyridine-2-yl-furan-2-yl)propanoic acid (in sodium phosphate buffer (100 mM, pH 6.2)) [Eisenmann 2009]; 0.00119 mM for 4-[3-(5-oxo-2,3-dihydro-5H-[1,3]thiazolo[3,2-a]pyrimidin-6-yl)-1,2,4-oxadiazol-5-yl]butanoic acid [Cosconati 2009]; 0.00392 mM for 4-[3-(5-oxo-2,3-dihydro-5H-[1,3]thiazolo[3,2-a]pyrimidin-6-yl)-1,2,4-oxadiazol-5-yl]butanoic acid [Cosconati 2009]; 0.03108 mM for 3-benzyl-1-methyl-2-oxo-1,2-dihydroquinolin-4-yl 4-methylbenzenesulfonate [Cosconati 2009]; 0.03561 mM for 2,1,3-benzoxadiazol-5-yl 5-chlorothiophene-2-sulfonate [Cosconati 2009]; 0.0387 mM for pyrazolo[5,1-c][1,2,4]benzotriazin-8-yl dimethylcarbamate [Cosconati 2009]; 0.04141 mM for (2R)-1-[(benzyloxy)carbonyl]-2,3-dihydro-1H-indole-2-carboxylic acid [Cosconati 2009]; 0.05887 mM for [[(4-methylphenyl)sulfonyl](2-thiophen-2-ylethyl)amino]acetic acid [Cosconati 2009]; 0.07764 mM for ([2-[(4-methoxy-1-methyl-1H-indazol-3-yl)amino]-2-oxoethyl]sulfanyl)acetic acid [Cosconati 2009]; 0.0853 mM for 5-oxo-3-phenyl-5-(quinolin-2-ylamino)pentanoic acid [Cosconati 2009]
IC50 in Homo sapiens: 0.1073 mM for 3-(4-nitrophenyl)-2-[(phenylsulfonyl)amino]propanoic acid [Cosconati 2009]; 0.4812 mM for 3,4-dinitro-2,5-bis(phenylsulfanyl)thiophene [Cosconati 2009]; 0.5271 mM for 2,2'-[sulfonylbis(benzene-4,1-diyliminomethylylidene)]dipropanedinitrile [Cosconati 2009]; 0.00027 mM for kuraridin [Jung 2008b]; 0.00028 mM for epalrestat [Jung 2008b]; 0.00037 mM for (2S)-7,4'-dihydroxy-5-methoxy-8-(gamma,gamma-dimethylallyl)-flavanone [Jung 2008b]; 0.00045 mM for desmethylanhydroicaritin [Jung 2008b]; 0.00079 mM for 8-lavandulylkaempferol [Jung 2008b]; 0.00085 mM for kushenol E [Jung 2008b]; 0.00254 mM for quercetin [Jung 2008b]; 0.0106 mM for semilicoisoflavone B (pH 6.2, 37°C) [Lee 2010]; 0.0127 mM for quercetin (pH 7.0, 37°C) [Lee 2010]; 0.0219 mM for liquiritigenin (pH 7.0, 37°C) [Lee 2010]; 0.0275 mM for isoliquiritigenin (pH 7.0, 37°C) [Lee 2010]; 0.0765 mM for 3-(2,4-dihydroxyphenyl)-5-hydroxy-7-methoxy-6-(3-methylbut-2-en-1-yl)-4H-chromen-4-one (pH 7.0, 37°C) [Lee 2010]; 0.1306 mM for 4-[7-hydroxy-5-methoxy-6-(3-methylbut-2-en-1-yl)-2H-chromen-3-yl]benzene-1,3-diol (pH 7.0, 37°C) [Lee 2010]; 0.1762 mM for 4-[5,7-dimethoxy-6-(3-methylbut-2-en-1-yl)-2H-chromen-3-yl]benzene-1,3-diol (pH 7.0, 37°C) [Lee 2010]; 0.2572 mM for (2E)-3-[4-hydroxy-2-methoxy-5-(2-methylbut-3-en-2-yl)phenyl]-1-(4-hydroxyphenyl)prop-2-en-1-one (pH 7.0, 37°C) [Lee 2010]; 0.2808 mM for 3-[3,4-dihydroxy-5-(3-methylbut-2-en-1-yl)phenyl]-5,7-dihydroxy-6-(3-methylbut-2-en-1-yl)-4H-chromen-4-one (pH 7.0, 37°C) [Lee 2010]; 0.000005 mM for lidorestat (ALR2, pH not specified in the publication, temperature not specified in the publication) [Van Zandt 2009]; 0.000007 mM for [3-(4,5,7-trifluoro-benzothiazol-2-ylmethyl)-pyrrolo[2,3-b]pyridin-1-yl]acetic acid (ALR2, pH not specified in the publication, temperature not specified in the publication) [Van Zandt 2009]; 0.000008 mM for [6-methyl-3-(4,5,7-trifluoro-benzothiazol-2-ylmethyl)-pyrrolo[2,3-b]pyridin-1-yl]acetic acid (ALR2, pH not specified in the publication, temperature not specified in the publication) [Van Zandt 2009]; 0.000012 mM for [6-ethyl-3-(4,5,7-trifluoro-benzothiazol-2-ylmethyl)-pyrrolo[2,3-b]pyridin-1-yl]acetic acid (ALR2, pH not specified in the publication, temperature not specified in the publication) [Van Zandt 2009]; 0.027 mM for lidorestat (ALR1, pH not specified in the publication, temperature not specified in the publication) [Van Zandt 2009]; 0.1 mM for [3-(4,5,7-trifluoro-benzothiazol-2-ylmethyl)-pyrrolo[2,3-b]pyridin-1-yl]acetic acid (above, ALR1, pH not specified in the publication, temperature not specified in the publication) [Van Zandt 2009]
IC50 in Homo sapiens: 0.1 mM for [6-methyl-3-(4,5,7-trifluoro-benzothiazol-2-ylmethyl)-pyrrolo[2,3-b]pyridin-1-yl]acetic acid (above, ALR1, pH not specified in the publication, temperature not specified in the publication) [Van Zandt 2009]; 0.1012 mM for [6-ethyl-3-(4,5,7-trifluoro-benzothiazol-2-ylmethyl)-pyrrolo[2,3-b]pyridin-1-yl]acetic acid (above, ALR1, pH not specified in the publication, temperature not specified in the publication) [Van Zandt 2009]; 0.0002 mM for [5-(3-carboxymethoxy-4-methoxybenzylidene)-2,4-dioxothiazolidin-3-yl]acetic acid (ALR2, pH 6.7, temperature not specified in the publication) [Carbone 2010]; 0.00066 mM for [5-(3-hydroxy-4-methoxybenzylidene)-2,4-dioxothiazolidin-3-yl]acetic acid (ALR2, pH 6.7, temperature not specified in the publication) [Carbone 2010]; 0.01 mM for curcumin (pH 6.0, 30°C, ALR2) [Muthenna 2009]; 0.03 mM for curcumin (pH 7.0, 37°C, AKR1B10) [Muthenna 2009]; 0.0241 mM for N2-(2-methylaminobenzoyl)tetrahydro-1H-pyrido[3,4-b]indol-1-one (pH not specified in the publication, temperature not specified in the publication) [Kato 2009]; 0.16 mM for piplartine (pH 7.4, 37°C) [Rao 2012]; 0.00011 mM for epalrestat (pH 6.2, temperature not specified in the publication, ALR2) [Zheng 2012b]; 0.000279 mM for sulindac sulfide (pH 6.2, temperature not specified in the publication, ALR2) [Zheng 2012b]; 0.000367 mM for sulindac sulfone (pH 6.2, temperature not specified in the publication, ALR2) [Zheng 2012b]; 0.000374 mM for sulindac (pH 6.2, temperature not specified in the publication, ALR2) [Zheng 2012b]; 0.00239 mM for Tolmetin (pH 6.2, temperature not specified in the publication, ALR2) [Zheng 2012b]; 0.00928 mM for indomethacin (pH 6.2, temperature not specified in the publication, ALR2) [Zheng 2012b]; 0.00029 mM for 1-butyl-2-[[(4-oxo-3,4-dihydroquinazolin-2-yl)methyl]sulfanyl]-1H-benzimidazole-5-sulfonamide (pH 6.6, temperature not specified in the publication) [Schuster 2011]; 0.001 mM for N-tert-butyl-2-(2-chloro-6-methoxy-4-([(3-methyl-5-sulfanyl-4H-1,2,4-triazol-4-yl)amino]methyl)phenoxy)acetamide (pH 6.6, temperature not specified in the publication) [Schuster 2011]; 0.0012 mM for 2-[(4-fluorobenzyl)[(2-fluorophenyl)sulfonyl]amino]-N-[2-(3-fluorophenyl)ethyl]acetamide (pH 6.6, temperature not specified in the publication) [Schuster 2011]; 0.00126 mM for methyl 3-methyl-2-([2-nitro-4-(trifluoromethyl)phenyl]amino)butanoate (pH 6.6, temperature not specified in the publication) [Schuster 2011]; 0.0000665 mM for epalrestat (pH and temperature not specified in the publication) [Saito 2016]
IC50 in Homo sapiens: 0.00197 mM for N-(2-amino-4-oxo-3,4-dihydropteridine-7-carbonyl)glycine (pH and temperature not specified in the publication) [Saito 2016]; 0.00402 mM for 6-[(2-amino-4-oxo-3,4-dihydropteridine-7-carbonyl)amino]hexanoic acid (pH and temperature not specified in the publication) [Saito 2016]; 0.0117 mM for 5-[(2-amino-4-oxo-3,4-dihydropteridine-7-carbonyl)amino]pentanoic acid (pH and temperature not specified in the publication) [Saito 2016]; 0.0124 mM for N-(2-amino-4-oxo-3,4-dihydropteridine-7-carbonyl)-L-alanine (pH and temperature not specified in the publication) [Saito 2016]; 0.0175 mM for N-(2-amino-4-oxo-3,4-dihydropteridine-7-carbonyl)-beta-alanine (pH and temperature not specified in the publication) [Saito 2016]; 0.0251 mM for 2-[(2-amino-4-oxo-3,4-dihydropteridine-7-carbonyl)amino]-4-phenylbutanoic acid (pH and temperature not specified in the publication) [Saito 2016]; 0.0255 mM for 4-[(2-amino-4-oxo-3,4-dihydropteridine-7-carbonyl)amino]butanoic acid (pH and temperature not specified in the publication) [Saito 2016]; 0.0265 mM for 2-amino-4-oxo-3,4-dihydropteridine-7-carboxylic acid (pH and temperature not specified in the publication) [Saito 2016]; 0.0292 mM for N-(2-amino-4-oxo-3,4-dihydropteridine-7-carbonyl)-L-serine (pH and temperature not specified in the publication) [Saito 2016]; 0.0426 mM for [(2-amino-4-oxo-3,4-dihydropteridine-7-carbonyl)amino](phenyl)acetic acid (pH and temperature not specified in the publication) [Saito 2016]; 0.046 mM for N-(2-amino-4-oxo-3,4-dihydropteridine-7-carbonyl)-L-phenylalanine (pH and temperature not specified in the publication) [Saito 2016]; 0.0525 mM for folic acid (pH and temperature not specified in the publication) [Saito 2016]; 0.0617 mM for N-(2-amino-4-oxo-3,4-dihydropteridine-7-carbonyl)-L-leucine (pH and temperature not specified in the publication) [Saito 2016]; 0.069 mM for N-(2-amino-4-oxo-3,4-dihydropteridine-7-carbonyl)-L-isoleucine (pH and temperature not specified in the publication) [Saito 2016]; 0.0834 mM for N-(2-amino-4-oxo-3,4-dihydropteridine-7-carbonyl)-L-valine (pH and temperature not specified in the publication) [Saito 2016]; 0.216 mM for N-(2-amino-4-oxo-3,4-dihydropteridine-7-carbonyl)-L-tyrosine (pH and temperature not specified in the publication) [Saito 2016]; 0.000026 mM for fidarestat (pH 7.0, 25°C, recombinant detagged enzyme) [Ruiz 2013]; 0.0018 mM for fidarestat (pH 7.0, 25°C, recombinant detagged enzyme) [Ruiz 2013]; 0.033 mM for fidarestat (pH 7.0, 25°C, recombinant detagged wild-type enzyme) [Ruiz 2013]
IC50 in Homo sapiens: 0.000031 mM for N-[[5-(4-chlorophenyl)-1H-imidazol-2-yl](cyclopropyl)methyl]-N-cyclopropyl-8-methoxy-2H-1-benzopyran-3-carboxamide (pH 6.2, 30°C) [Gopinath 2016]; 0.000065 mM for N-[[5-(4-chlorophenyl)-1H-imidazol-2-yl]methyl]-8-methoxy-2H-1-benzopyran-3-carboxamide (pH 6.2, 30°C) [Gopinath 2016]; 0.000071 mM for N-[[5-(4-fluorophenyl)-1H-imidazol-2-yl]methyl]-8-methoxy-2H-1-benzopyran-3-carboxamide (pH 6.2, 30°C) [Gopinath 2016]; 0.000091 mM for N-[[5-(4-bromophenyl)-1H-imidazol-2-yl]methyl]-8-methoxy-2H-1-benzopyran-3-carboxamide (pH 6.2, 30°C) [Gopinath 2016]; 0.000114 mM for N-[[5-(4-chlorophenyl)-1H-imidazol-2-yl]methyl]-2H-1-benzopyran-3-carboxamide (pH 6.2, 30°C) [Gopinath 2016]; 0.000146 mM for N-cyclopropyl-N-[cyclopropyl[5-(pyridin-3-yl)-1H-imidazol-2-yl]methyl]-8-methoxy-2H-1-benzopyran-3-carboxamide (pH 6.2, 30°C) [Gopinath 2016]; 0.00022 mM for N-[(1S)-1-[5-(4-bromophenyl)-1H-imidazol-2-yl]-2-methylpropyl]-2H-1-benzopyran-3-carboxamide (pH 6.2, 30°C) [Gopinath 2016]; 0.000222 mM for N-cyclopropyl-N-[cyclopropyl[5-(pyridin-3-yl)-1H-imidazol-2-yl]methyl]-2H-1-benzopyran-3-carboxamide (pH 6.2, 30°C) [Gopinath 2016]; 0.000275 mM for N-[[5-(4-methoxyphenyl)-1H-imidazol-2-yl]methyl]-2H-1-benzopyran-3-carboxamide (pH 6.2, 30°C) [Gopinath 2016]; 0.000337 mM for N-[[5-(4-chlorophenyl)-1H-imidazol-2-yl](cyclopropyl)methyl]-N-cyclopropyl-2H-1-benzopyran-3-carboxamide (pH 6.2, 30°C) [Gopinath 2016]; 0.00042 mM for N-[[5-(4-fluorophenyl)-1H-imidazol-2-yl]methyl]-2H-1-benzopyran-3-carboxamide (pH 6.2, 30°C) [Gopinath 2016]; 0.000731 mM for 8-methoxy-N-[(5-phenyl-1H-imidazol-2-yl)methyl]-2H-1-benzopyran-3-carboxamide (pH 6.2, 30°C) [Gopinath 2016]; 0.000732 mM for N-[[5-(4-bromophenyl)-1H-imidazol-2-yl]methyl]-2H-1-benzopyran-3-carboxamide (pH 6.2, 30°C) [Gopinath 2016]; 0.000771 mM for N-[(1S)-1-[5-(4-bromophenyl)-1H-imidazol-2-yl]-2-methylpropyl]-8-methoxy-2H-1-benzopyran-3-carboxamide (pH 6.2, 30°C) [Gopinath 2016]; 0.000899 mM for 8-methoxy-N-[[5-(4-methoxyphenyl)-1H-imidazol-2-yl]methyl]-2H-1-benzopyran-3-carboxamide (pH 6.2, 30°C) [Gopinath 2016]; 0.001 mM for 8-methoxy-N-[(1S)-2-methyl-1-(5-phenyl-1H-imidazol-2-yl)propyl]-2H-1-benzopyran-3-carboxamide (pH 6.2, 30°C) [Gopinath 2016]; 0.002122 mM for N-[(5-phenyl-1H-imidazol-2-yl)methyl]-2H-1-benzopyran-3-carboxamide (pH 6.2, 30°C) [Gopinath 2016]; 0.003072 mM for N-cyclopropyl-N-[cyclopropyl(5-phenyl-1H-imidazol-2-yl)methyl]-8-methoxy-2H-1-benzopyran-3-carboxamide (pH 6.2, 30°C) [Gopinath 2016]
IC50 in Homo sapiens: 0.00367 mM for N-cyclopropyl-N-[cyclopropyl(5-phenyl-1H-imidazol-2-yl)methyl]-2H-1-benzopyran-3-carboxamide (pH 6.2, 30°C) [Gopinath 2016]; 0.00429 mM for N-[(1S)-2-methyl-1-(5-phenyl-1H-imidazol-2-yl)propyl]-2H-1-benzopyran-3-carboxamide (pH 6.2, 30°C) [Gopinath 2016]; 0.008 mM for 1-O-Galloyl-beta-D-glucose (pH and temperature not specified in the publication) [Li 2014]; 0.009 mM for N-galloyl beta-D-glucopyranosylamine (pH and temperature not specified in the publication) [Li 2014]; 0.097 mM for (3-sulfanyl-5H-[1,2,4]triazino[5,6-b]indol-5-yl)acetic acid (pH and temperature not specified in the publication) [Stefek 2015]; 0.33 mM for (8-methyl-3-[[2-oxo-2-(propylamino)ethyl]sulfanyl]-5H-[1,2,4]triazino[5,6-b]indol-5-yl)acetic acid (pH and temperature not specified in the publication) [Stefek 2015]; 2.05 mM for [3-[(propan-2-yl)sulfanyl]-5H-[1,2,4]triazino[5,6-b]indol-5-yl]acetic acid (pH and temperature not specified in the publication) [Stefek 2015]; 2.24 mM for (3-[[(2-fluorophenyl)methyl]sulfanyl]-5H-[1,2,4]triazino[5,6-b]indol-5-yl)acetic acid (pH and temperature not specified in the publication) [Stefek 2015]; 2.75 mM for (6H-indolo[2,3-b]quinoxalin-6-yl)acetic acid (pH and temperature not specified in the publication) [Stefek 2015]; 2.87 mM for (2,3-dihydrocyclopenta[b]indol-4(1H)-yl)acetic acid (pH and temperature not specified in the publication) [Stefek 2015]; 3.46 mM for [(5H-[1,2,4]triazino[5,6-b]indol-3-yl)sulfanyl]acetic acid (pH and temperature not specified in the publication) [Stefek 2015]; 4.06 mM for (3-[[2-oxo-2-(2,4,6-trimethylanilino)ethyl]sulfanyl]-5H-[1,2,4]triazino[5,6-b]indol-5-yl)acetic acid (pH and temperature not specified in the publication) [Stefek 2015]; 4.41 mM for 2,5-dihydro-3H-[1,2,4]triazino[5,6-b]indole-3-thione (pH and temperature not specified in the publication) [Stefek 2015]; 7.3 mM for (1H-indol-1-yl)acetic acid (pH and temperature not specified in the publication) [Stefek 2015]; 9.95 mM for (7H-indolo[2',3':5,6][1,2,4]triazino[2,3-a]benzimidazol-7-yl)acetic acid (pH and temperature not specified in the publication) [Stefek 2015]; 11.46 mM for (4-oxo-3,4-dihydro-5H-pyridazino[4,5-b]indol-5-yl)acetic acid (pH and temperature not specified in the publication) [Stefek 2015]; 13.76 mM for [3-(2,2-dimethylpropanoyl)-1H-indol-1-yl]acetic acid (pH and temperature not specified in the publication) [Stefek 2015]; 19.85 mM for 3-[3-[(diethylamino)methyl]-1H-indol-1-yl]propanoic acid (pH and temperature not specified in the publication) [Stefek 2015]
IC50 in Homo sapiens: 30.14 mM for [3-[(diethylamino)methyl]-1H-indol-1-yl]acetic acid (pH and temperature not specified in the publication) [Stefek 2015]; 34.52 mM for [3-[(morpholin-4-yl)methyl]-1H-indol-1-yl]acetic acid (pH and temperature not specified in the publication) [Stefek 2015]; 42.16 mM for [3-[(dimethylamino)methyl]-2-methyl-1H-indol-1-yl]acetic acid (pH and temperature not specified in the publication) [Stefek 2015]; 46.48 mM for [3-[(pyrrolidin-1-yl)methyl]-1H-indol-1-yl]acetic acid (pH and temperature not specified in the publication) [Stefek 2015]; 53.54 mM for 3-(1H-indol-1-yl)propanoic acid (pH and temperature not specified in the publication) [Stefek 2015]; 0.00047 mM for 3-(5-chlorothiophen-2-yl)-1,3-diazaspiro[4.5]decane-2,4-dione (pH 6.2, 33°C) [Salem 2018]; 0.00162 mM for 3'-(4-fluorobenzene-1-sulfonyl)spiro[fluorene-9,4'-imidazolidine]-2',5'-dione (pH 6.2, 33°C) [Salem 2018]; 0.00253 mM for 1-(4-methoxyphenyl)-1,3-diazaspiro[4.5]decane-2,4-dione (pH 6.2, 33°C) [Salem 2018]; 0.00353 mM for 3-(4-methylphenyl)-1,3-diazaspiro[4.5]decane-2,4-dione (pH 6.2, 33°C) [Salem 2018]; 0.00375 mM for 1'-(5-chlorothiophene-2-sulfonyl)spiro[fluorene-9,4'-imidazolidine]-2',5'-dione (pH 6.2, 33°C) [Salem 2018]; 0.00478 mM for 1-(5-chlorothiophen-2-yl)-1,3-diazaspiro[4.5]decane-2,4-dione (pH 6.2, 33°C) [Salem 2018]; 0.00491 mM for 3'-(5-chlorothiophene-2-sulfonyl)spiro[fluorene-9,4'-imidazolidine]-2',5'-dione (pH 6.2, 33°C) [Salem 2018]; 0.00768 mM for 3-(4-fluorophenyl)-1,3-diazaspiro[4.5]decane-2,4-dione (pH 6.2, 33°C) [Salem 2018]; 0.00776 mM for 1-(4-fluorophenyl)-1,3-diazaspiro[4.5]decane-2,4-dione (pH 6.2, 33°C) [Salem 2018]; 0.00831 mM for 3-(4-methoxyphenyl)-1,3-diazaspiro[4.5]decane-2,4-dione (pH 6.2, 33°C) [Salem 2018]; 0.00872 mM for 1-(4-methylphenyl)-1,3-diazaspiro[4.5]decane-2,4-dione (pH 6.2, 33°C) [Salem 2018]; 0.0111 mM for 1'-(4-fluorobenzene-1-sulfonyl)spiro[fluorene-9,4'-imidazolidine]-2',5'-dione (pH 6.2, 33°C) [Salem 2018]; 0.000045 mM for epalrestat (pH 6.2, 30°C) [Chen 2020]; 0.000082 mM for [8-[(E)-2-(4-hydroxyphenyl)ethenyl]-2-oxo-2,3-dihydro-4H-1,4-benzoxazin-4-yl]acetic acid (30°C, pH 6.2) [Chen 2020]; 0.000138 mM for (2-oxo-8-[(E)-2-[4-(trifluoromethyl)phenyl]ethenyl]-2,3-dihydro-4H-1,4-benzoxazin-4-yl)acetic acid (30°C, pH 6.2) [Chen 2020]; 0.000167 mM for [8-[(E)-2-(4-fluorophenyl)ethenyl]-2-oxo-2,3-dihydro-4H-1,4-benzoxazin-4-yl]acetic acid (30°C, pH 6.2) [Chen 2020]; 0.00017 mM for [8-[(E)-2-(4-tert-butylphenyl)ethenyl]-2-oxo-2,3-dihydro-4H-1,4-benzoxazin-4-yl]acetic acid (30°C, pH 6.2) [Chen 2020]

Enzyme: EC 1.1.1.21: aldose reductase.

References:
[Balendiran 2005] Balendiran, G.K.; Rajkumar, B. Fibrates inhibit aldose reductase activity in the forward and reverse reactions (2005), Biochem. Pharmacol., 70, 1653-1663.
[Kato 2006] Kato, A.; Higuchi, Y.; Goto, H.; Kizu, H.; Okamoto, T.; Asano, N.; Hollinshead, J.; Nash, R.J.; Adachi, I. Inhibitory effects of Zingiber officinale Roscoe derived components on aldose reductase activity in vitro and in vivo (2006), J. Agric. Food Chem., 54, 6640-6644.
[Manzanaro 2006] Manzanaro, S.; Salva, J.; de la Fuente, J.A. Phenolic marine natural products as aldose reductase inhibitors (2006), J. Nat. Prod., 69, 1485-1487.
[Endo 2009a] Endo, S.; Matsunaga, T.; Mamiya, H.; Ohta, C.; Soda, M.; Kitade, Y.; Tajima, K.; Zhao, H.T.; El-Kabbani, O.; Hara, A. Kinetic studies of AKR1B10, human aldose reductase-like protein: endogenous substrates and inhibition by steroids (2009), Arch. Biochem. Biophys., 487, 1-9.
[Jung 2008a] Jung, H.A.; Yoon, N.Y.; Bae, H.J.; Min, B.S.; Choi, J.S. Inhibitory activities of the alkaloids from Coptidis Rhizoma against aldose reductase (2008), Arch. Pharm. Res., 31, 1405-1412.
[Lee 2008b] Lee, E.H.; Song, D.G.; Lee, J.Y.; Pan, C.H.; Um, B.H.; Jung, S.H. Inhibitory effect of the compounds isolated from Rhus verniciflua on aldose reductase and advanced glycation endproducts (2008), Biol. Pharm. Bull., 31, 1626-1630.
[Chethan 2008] Chethan, S.; Dharmesh, S.M.; Malleshi, N.G. Inhibition of aldose reductase from cataracted eye lenses by finger millet (Eleusine coracana) polyphenols (2008), Bioorg. Med. Chem., 16, 10085-10090.
[Maccari 2008] Maccari, R.; Ottana, R.; Ciurleo, R.; Rakowitz, D.; Matuszczak, B.; Laggner, C.; Langer, T. Synthesis, induced-fit docking investigations, and in vitro aldose reductase inhibitory activity of non-carboxylic acid containing 2,4-thiazolidinedione derivatives (2008), Bioorg. Med. Chem., 16, 5840-5852.
[Carbone 2009] Carbone, V.; Zhao, H.T.; Chung, R.; Endo, S.; Hara, A.; El-Kabbani, O. Correlation of binding constants and molecular modelling of inhibitors in the active sites of aldose reductase and aldehyde reductase (2009), Bioorg. Med. Chem., 17, 1244-1250.
[Eisenmann 2009] Eisenmann, M.; Steuber, H.; Zentgraf, M.; Altenkaemper, M.; Ortmann, R.; Perruchon, J.; Klebe, G.; Schlitzer, M. Structure-based optimization of aldose reductase inhibitors originating from virtual screening (2009), ChemMedChem, 4, 809-819.
[Cosconati 2009] Cosconati, S.; Marinelli, L.; La Motta, C.; Sartini, S.; Da Settimo, F.; Olson, A.J.; Novellino, E. Pursuing aldose reductase inhibitors through in situ cross-docking and similarity-based virtual screening (2009), J. Med. Chem., 52, 5578-5581.
[Jung 2008b] Jung, H.A.; Yoon, N.Y.; Kang, S.S.; Kim, Y.S.; Choi, J.S. Inhibitory activities of prenylated flavonoids from Sophora flavescens against aldose reductase and generation of advanced glycation endproducts (2008), J. Pharm. Pharmacol., 60, 1227-1236.
[Lee 2010] Lee, Y.S.; Kim, S.H.; Jung, S.H.; Kim, J.K.; Pan, C.H.; Lim, S.S. Aldose reductase inhibitory compounds from Glycyrrhiza uralensis (2010), Biol. Pharm. Bull., 33, 917-921.
[Van Zandt 2009] Van Zandt, M.C.; Doan, B.; Sawicki, D.R.; Sredy, J.; Podjarny, A.D. Discovery of [3-(4,5,7-trifluoro-benzothiazol-2-ylmethyl)-pyrrolo[2,3-b]pyridin-1-yl]acetic acids as highly potent and selective inhibitors of aldose reductase for treatment of chronic diabetic complications (2009), Bioorg. Med. Chem. Lett., 19, 2006-2008.
[Carbone 2010] Carbone, V.; Giglio, M.; Chung, R.; Huyton, T.; Adams, J.; Maccari, R.; Ottana, R.; Hara, A.; El-Kabbani, O. Structure of aldehyde reductase in ternary complex with a 5-arylidene-2,4-thiazolidinedione aldose reductase inhibitor (2010), Eur. J. Med. Chem., 45, 1140-1145.
[Muthenna 2009] Muthenna, P.; Suryanarayana, P.; Gunda, S.K.; Petrash, J.M.; Reddy, G.B. Inhibition of aldose reductase by dietary antioxidant curcumin: mechanism of inhibition, specificity and significance (2009), FEBS Lett., 583, 3637-3642.
[Kato 2009] Kato, A.; Yasuko, H.; Goto, H.; Hollinshead, J.; Nash, R.; Adachi, I. Inhibitory effect of rhetsinine isolated from Evodia rutaecarpa on aldose reductase activity (2009), Phytomedicine, 16, 258-261.
[Rao 2012] Rao, V.R.; Muthenna, P.; Shankaraiah, G.; Akileshwari, C.; Babu, K.H.; Suresh, G.; Babu, K.S.; Chandra Kumar, R.S.; Prasad, K.R.; Yadav, P.A.; Petrash, J.M.; Reddy, G.B.; Rao, J.M. Synthesis and biological evaluation of new piplartine analogues as potent aldose reductase inhibitors (ARIs) (2012), Eur. J. Med. Chem., 57, 344-361.
[Zheng 2012b] Zheng, X.; Zhang, L.; Zhai, J.; Chen, Y.; Luo, H.; Hu, X. The molecular basis for inhibition of sulindac and its metabolites towards human aldose reductase (2012), FEBS Lett., 586, 55-59.
[Schuster 2011] Schuster, D.; Kowalik, D.; Kirchmair, J.; Laggner, C.; Markt, P.; Aebischer-Gumy, C.; Stroehle, F.; Moeller, G.; Wolber, G.; Wilckens, T.; Langer, T.; Odermatt, A.; Adamski, J. Identification of chemically diverse, novel inhibitors of 17beta-hydroxysteroid dehydrogenase type 3 and 5 by pharmacophore-based virtual screening (2011), J. Steroid Biochem. Mol. Biol., 125, 148-161.
[Saito 2016] Saito, R.; Suzuki, S.; Sasaki, K. Pterin-7-carboxamides as a new class of aldose reductase inhibitors (2016), Bioorg. Med. Chem. Lett., 26, 4870-4874.
[Ruiz 2013] Ruiz, F.X.; Cousido-Siah, A.; Mitschler, A.; Farres, J.; Pares, X.; Podjarny, A. X-ray structure of the V301L aldo-keto reductase 1B10 complexed with NADP+ and the potent aldose reductase inhibitor fidarestat: implications for inhibitor binding and selectivity (2013), Chem. Biol. Interact., 202, 178-185.
[Gopinath 2016] Gopinath, G.; Sankeshi, V.; Perugu, S.; Alaparthi, M.D.; Bandaru, S.; Pasala, V.K.; Chittineni, P.R.; Krupadanam, G.L.; Sagurthi, S.R. Design and synthesis of chiral 2H-chromene-N-imidazolo-amino acid conjugates as aldose reductase inhibitors (2016), Eur. J. Med. Chem., 124, 750-762.
[Li 2014] Li, L.; Chang, K.C.; Zhou, Y.; Shieh, B.; Ponder, J.; Abraham, A.D.; Ali, H.; Snow, A.; Petrash, J.M.; LaBarbera, D.V. Design of an amide N-glycoside derivative of beta-glucogallin: a stable, potent, and specific inhibitor of aldose reductase (2014), J. Med. Chem., 57, 71-77.
[Stefek 2015] Stefek, M.; Soltesova Prnova, M.; Majekova, M.; Rechlin, C.; Heine, A.; Klebe, G. Identification of novel aldose reductase inhibitors based on carboxymethylated mercaptotriazinoindole scaffold (2015), J. Med. Chem., 58, 2649-2657.
[Salem 2018] Salem, M.G.; Abdel Aziz, Y.M.; Elewa, M.; Elshihawy, H.A.; Said, M.M. Molecular modelling and synthesis of spiroimidazolidine-2,4-diones with dual activities as hypoglycemic agents and selective inhibitors of aldose reductase (2018), Bioorg. Chem., 79, 131-144 .
[Chen 2020] Chen, H.; Zhang, X.; Zhang, X.; Fan, Z.; Liu, W.; Lei, Y.; Zhu, C.; Ma, B. Dihydrobenzoxazinone derivatives as aldose reductase inhibitors with antioxidant activity (2020), Bioorg. Med. Chem., 28, 115699 .